MNXR160107: Long O-antigen consisting of 25 repeat units group O:7 to lipopolysaccharide ligase

Reaction: Extracellular lipopolysaccharide group O:7 with a long O antigen polysaccharide (MNXM1092200) + undecaprenyl diphosphate (MNXM1364680) = Periplasmic O antigen group O:7 polysaccharide with a long chain length (25 repeat units) (MNXM1092408) + Core oligosaccharide lipid A (MNXM47647)
Not balanced or not checked.
Compounds:
- Extracellular lipopolysaccharide group O:7 with a long O antigen polysaccharide (MNXM1092200; biggM:LPS7__L)
- undecaprenyl diphosphate (MNXM1364680; chebi:53042), C55H92O7P2, charge 0, SMILES CC(C)=CCCC(C)=CCCC(C)=CCCC(C)=CCCC(C)=CCCC(C)=CCCC(C)=CCCC(C)=CCCC(C)=CCCC(C)=CCCC(C)=CCOP(=O)(O)OP(=O)(O)O
- Periplasmic O antigen group O:7 polysaccharide with a long chain length (25 repeat units) (MNXM1092408; biggM:OA7__L)
- Core oligosaccharide lipid A (MNXM47647; biggM:colipa), C176H307N2O100P4, charge -7, SMILES CCCCCCCCCCCCCC(=O)OC(CCCCCCCCCCC)CC(=O)OC1C(NC(=O)CC(CCCCCCCCCCC)OC(=O)CCCCCCCCCCC)C(OCC2OC(OP(=O)([O-])O)C(NC(=O)CC(O)CCCCCCCCCCC)C(OC(=O)CC(O)CCCCCCCCCCC)C2O)OC(COC2(C(=O)[O-])CC(OC3(C(=O)[O-])CC(OC4(C(=O)[O-])CC(O)C(O)C(C(O)CO)O4)C(OC4OC(C)C(O)C(O)C4O)C(C(O)CO)O3)C(OC3OC(C(O)CO)C(OP(=O)([O-])O)C(OC4OC(C(O)COC5OC(C(O)CO)C(O)C(O)C5O)C(OP(=O)([O-])O)C(OC5OC(COC6OC(CO)C(O)C(O)C6O)C(O)C(OC6OC(CO)C(O)C(O)C6OC6OC(COC7OC(C(O)CO)C(O)C(O)C7O)C(O)C(O)C6O)C5O)C4O)C3O)C(C(O)CO)O2)C1OP(=O)([O-])O

The same reaction in each source database:
- BiGG OA7LL (Long O-antigen consisting of 25 repeat units group O:7 to lipopolysaccharide ligase): H+ + Undecaprenyl diphosphate + Extracellular lipopolysaccharide group O:7 with a long O antigen polysaccharide = Core oligosaccharide lipid A + Periplasmic O antigen group O:7 polysaccharide with a long chain length (25 repeat units)
